Inward rectifier potassium channel 2 complex
Organism: Homo sapiens
Complex Portal accession: CPX-3071
Also called: Kir2.1 complex; IRK2 complex
Assembly: Homotetramer

Inward rectifier potassium channel Kir2.1 (coded for by the KCNJ2 gene) plays a key role in maintaining the correct resting potential and action potential duration in eukaryotic cells. The Kir2.1 channel is characterized by a strong inward rectification, in which K+ ions flow preferentially into rather than out of the cell. Their voltage dependence is regulated by the concentration of extracellular potassium; as external potassium is raised, the voltage range of the channel opening shifts to more positive voltages. Inward rectification is produced by cytosolic polyamines and Mg2+ occluding the ion conductance pathway as K+ ions are flowing outward. These positively charged particles are then removed from the pore when K+ ions flow into the cell. Rectification is the primary means of gating for Kir2 channels. In addition to rectification, another common feature of Kir channels is regulation by the membrane phospholipid PIP2. Opening of Kir channels requires PIP2 binding to basic and polar amino acids in the cytoplasmic domains, whereas depletion of PIP2 seems to close the channel. Expressed in brain, heart and skeletal muscle.

Properties: In addition to the homotetramer, KCNJ2 can form heterotetramers with other members of the Kir2 protein family.

Gene Ontology: Kir2 Inward rectifier potassium channel complex (GO:1990374); inward rectifier potassium channel activity (GO:0005242); phosphatidylinositol bisphosphate binding (GO:1902936); potassium ion binding (GO:0030955); magnesium ion binding (GO:0000287); cellular potassium ion homeostasis (GO:0030007); potassium ion import (GO:0010107); positive regulation of potassium ion transmembrane transport (GO:1901381); regulation of resting membrane potential (GO:0060075); regulation of skeletal muscle contraction via regulation of action potential (GO:0014861); cardiac muscle cell action potential involved in contraction (GO:0086002); regulation of heart rate by cardiac conduction (GO:0086091); regulation of cardiac muscle cell action potential (GO:0098901); regulation of neuronal action potential (GO:0098908)

Components:
KCNJ2 (Inward rectifier potassium channel 2, UniProt P63252), 4 copies

Ligands: phosphatidylinositol bisphosphate (CHEBI:37328); potassium ion (K+) (CHEBI:29103 ); magnesium ion (Mg2+) (CHEBI:18420); polyamines (CHEBI:51349)
Disease: Cardiodysrhythmic potassium-sensitive periodic paralysis [MONDO:0008222]: a rare disorder characterized by periodic muscle paralysis, prolongation of the QT interval with a variety of ventricular arrhythmias (leading to predisposition to sudden cardiac death) and characteristic physical features: short stature, scoliosis, low-set ears, hypertelorism, broad nasal root, micrognathia, clinodactyly, brachydactyly and syndactyly. Inherited as an autosomal dominant trait although sporadic cases have been reported. Penetrance is extremely variable. Mutations in KCNJ2, which encodes the alpha subunit of the potassium channel Kir2.1, account for approximately 60% of cases. Treatment depends on the individual and their reaction to potassium. Patients with severe arrhythmias may require a pacemaker.; Familiar short QT syndrome (SQTS) [MONDO:0000453]: a cardiologic entity that associates a short QT interval (QT and QTc 300 ms) on the surface electrocardiogram (ECG) with a high risk of syncope or sudden death due to malignant ventricular arrhythmia. This extremely rare syndrome affects mainly young adults or infants. The clinical spectrum is very wide ranging from asymptomatic carriers to syncope or sudden death. It is frequently associated with atrial fibrillation. Mutations in three different genes KCNQ1, KCNH2, and KCNJ2, all encoding cardiac ionic potassium channels have been identified in affected patients. Transmission is autosomal dominant. Expression studies have shown a gain of function and a shortening of the action potential duration, explaining the short QT interval.; Familial atrial fibrillation [MONDO:0018054]: a familial form of atrial fibrillation, a common sustained cardiac rhythm disturbance. Atrial fibrillation is characterized by disorganized atrial electrical activity and ineffective atrial contraction promoting blood stasis in the atria and reduces ventricular filling. It can result in palpitations, syncope, thromboembolic stroke, and congestive heart failure.
Reactome: REACT_76901
Evidence: biological system reconstruction evidence based on orthology evidence used in manual assertion (ECO:0005544)